Possible Homo sapiens genes, matched automatically to the figure's text: IRS1, IRS2, SOCS3, SOCS1, PDK1
Possible Mus musculus genes, matched automatically to the figure's text: Irs1, Irs2, Socs3, Socs1, Pdk1

Caption: Inhibition of insulin signaling pathway by SOCS1 and SOCS3. SOCS1 and SOCS3 are induced by cytokines and involved in a negative feed-back loop. SOCS1 and SOCS3 also inhibit insulin signaling by different mechanisms. They interfere with the binding between the insulin receptor and IRS1/2 proteins. SOCS1 also inhibits the tyrosine kinase activity of the insulin receptor. Both SOCS1 and SOCS3 can interact with the tyrosine-phosphorylated IRS proteins leading to their degradation by the proteasome. The resulting effect is a decrease in the insulin-induced activation of the IRS1/2-PI3K-PKB axis leading to a reduction in the metabolic effects of insulin.
Paper: Implication of inflammatory signaling pathways in obesity-induced insulin resistance. Jean-François Tanti, et al. Front Endocrinol (Lausanne). 2012;3:181. PMC3539134, F2
Pathway figure: Inhibition of insulin signaling pathway by SOCS1 and SOCS3
